COX4I1 (Homo sapiens): relations recorded in Comparative Toxicogenomics Database
Pathway Commons computed the links between genes from records about chemicals. Many just mean that two genes share a chemical or a treatment in the cited papers.

COX4I1 has its expression controlled by AP1S1 [PMID 23423674]; ATG5 [PMID 29938581]; ATM [PMID 29660402]; BMAL1 [PMID 29061316]; BNIP3L [PMID 32142837]; CRTC3 [PMID 21536665]; FGF2 [PMID 37664457]; HMGA2 [PMID 34481905]; HMOX1 [PMID 24041027]; IFNB1 [PMID 16826196]; NFE2L2 [PMID 24041027].
COX4I1 has its state changed by AQP7 [PMID 11972053, 32406909]; AQP9 [PMID 11972053, 19341753, 32406909]; AS3MT [PMID 28537708, 32406909]; CTSL [PMID 23968587, 32406909]; EPAS1; GSTO1 [PMID 16930657, 32406909]; PNP [PMID 12928150, 19248796, 32406909]; SLCO1B1 [PMID 16479312, 32406909].
COX4I1 is affected by (+)-catechin [PMID 24763279]; (+)-epicatechin-3-O-gallate [PMID 29061316]; (-)-epigallocatechin 3-gallate [PMID 29061316]; 1-chloro-2,4-dinitrobenzene; 2-amino-14,16-dimethyloctadecan-3-ol [PMID 32044396]; 2-deoxy-D-glucose [PMID 34481905]; 3-methyladenine [PMID 34481905]; 3-methylcholanthrene [PMID 20348232]; 4,4'-sulfonyldiphenol [PMID 34186270]; 4-phenylbutyric acid [PMID 36473502]; 8-bromo-3',5'-cyclic GMP [PMID 24041027]; Arsenic Trioxide [PMID 20458559, 27318970]; Bisphenol B [PMID 34186270]; CCCP [PMID 27318970, 29660402, 32142837, 34481905]; Delta(9)-tetrahydrocannabinol [PMID 27366949]; Erythropoietin [PMID 28456571]; FR900359 [PMID 37730182]; Glucose [PMID 26811028]; LY294002 [PMID 24041027]; Mitotane [PMID 23696597]; N-methyl-4-phenylpyridinium [PMID 27366949]; Resveratrol [PMID 24041027]; Trolox [PMID 27385396]; acadesine [PMID 28556920]; aflatoxin B1 [PMID 28458013].
COX4I1 is affected by all-trans-retinoic acid [PMID 16826196]; amosite asbestos [PMID 23885834]; arsenite(3-) [PMID 32406909]; atrazine [PMID 22378314]; bisphenol A [PMID 37567409, 38006930]; bisphenol F [PMID 34186270]; cadmium atom [PMID 32142837, 34481905, 35301059]; chloropicrin [PMID 26352163]; cobalt dichloride [PMID 18515279]; cyclosporin A [PMID 27318970]; desferrioxamine B [PMID 18515279]; dimethyl sulfoxide [PMID 27385396]; disodium selenite [PMID 18175754]; doxorubicin [PMID 28456571, 29729358]; ebselen [PMID 27385396]; formaldehyde [PMID 18045764]; gallic acid [PMID 29061316]; gallocatechin [PMID 29061316]; hydrogen peroxide [PMID 18515279, 29061316]; isoniazide [PMID 28556920]; ivermectin [PMID 32959892]; lead diacetate [PMID 29660402]; lipopolysaccharide [PMID 31059760]; methotrexate [PMID 24449571]; paracetamol [PMID 31059760].
COX4I1 is affected by poly(amido amine) [PMID 19643170]; potassium dichromate [PMID 36473502]; propionic acid [PMID 31526819]; rotenone [PMID 18191903, 21536665]; sodium dichromate [PMID 17685462]; temozolomide [PMID 20870728]; thimerosal [PMID 27188386]; tunicamycin [PMID 36473502]; valproic acid [PMID 23179753].
COX4I1 is in a complex with AHR; G3BP1.